Reaction: ferrichrome [side 1] = ferrichrome [side 2]
Mass and charge balanced. Transport between compartments.
Compounds:
- ferrichrome (MNXM733435; chebi:5019), C27H42FeN9O12, charge 0, SMILES CC1=[O+][Fe-3]2345ON1CCC[C@@H]1NC(=O)CNC(=O)CNC(=O)CNC(=O)[C@H](CCCN(O2)C(C)=[O+]3)NC(=O)[C@H](CCCN(O4)C(C)=[O+]5)NC1=O

The same reaction in each source database:
- MetaCyc: ferrichrome [outside] => ferrichrome [inside]
- ModelSEED: Ferrichrome [outside] = Ferrichrome [inside]

Names: RXN0-2241.ce; RXN0-1701.cp

Source identifiers: MetaCyc RXN0-2241, ModelSEED rxn28599, ModelSEED rxn28600
MetaNetX MNXR151345
